A compound

## Properties
- Formula: C19H32O5
- Exact mass: 340.2250
- Mol weight: 340.45

## Reactions
- Dihydromonacolin L acid + Oxygen + [Reduced NADPH---hemoprotein reductase] <=> this compound + [Oxidized NADPH---hemoprotein reductase] + H2O (R10791, EC 1.14.14.124, 1.14.13.197)
- this compound <=> Monacolin L acid + H2O (R10792, EC 1.14.14.124)

## Pathways
- Biosynthesis of various other secondary metabolites (map00997)
- Metabolic pathways (map01100)
- Biosynthesis of secondary metabolites (map01110)

## Modules
- Lovastatin biosynthesis, malonyl-CoA => lovastatin acid (M00893)

Name of this compound: 3alpha-Hydroxy-3,5-dihydromonacolin L acid
KEGG compound C20852
Also called: (3R,5R)-7-[(1R,2R,3S,6R,8aR)-3-Hydroxy-2,6-dimethyl-1,2,3,5,6,7,8,8a-octahydronaphthalen-1-yl]-3,5-dihydroxyheptanoate

## Cross-references
- PubChem: 254741318
